Pathway: isopentenyl diphosphate biosynthesis via DXP pathway
Organism: Caldicellulosiruptor saccharolyticus (strain ATCC 43494 / DSM 8903 / Tp8T 6331)

Class: Isoprenoid biosynthesis

Sub-pathway: isopentenyl diphosphate from 1-deoxy-D-xylulose 5-phosphate
Step 2 of 6: 2-C-methyl-D-erythritol 4-phosphate cytidylyltransferase, gene ispD (Csac_2198), UniProt A4XLJ3, EC 2.7.7.60
  2-C-methyl-D-erythritol 4-phosphate + CTP + H(+) = 4-CDP-2-C-methyl-D-erythritol + diphosphate [RHEA:13429]
  Function: Catalyzes the formation of 4-diphosphocytidyl-2-C-methyl-D-erythritol from CTP and 2-C-methyl-D-erythritol 4-phosphate (MEP).
  Evidence for the pathway: by sequence model
Step 3 of 6: 4-diphosphocytidyl-2-C-methyl-D-erythritol kinase, gene ispE (Csac_2225), UniProt A4XLL8, EC 2.7.1.148
  4-CDP-2-C-methyl-D-erythritol + ATP = 4-CDP-2-C-methyl-D-erythritol 2-phosphate + ADP + H(+) [RHEA:18437]
  Evidence for the pathway: by sequence model
Step 4 of 6: 2-C-methyl-D-erythritol 2,4-cyclodiphosphate synthase, gene ispF (Csac_1587), UniProt A4XJU4, EC 4.6.1.12
  4-CDP-2-C-methyl-D-erythritol 2-phosphate = 2-C-methyl-D-erythritol 2,4-cyclic diphosphate + CMP [RHEA:23864]
  Cofactors: a divalent metal cation
  Evidence for the pathway: by sequence model
Step 5 of 6: 4-hydroxy-3-methylbut-2-en-1-yl diphosphate synthase (flavodoxin), gene ispG (Csac_2351), UniProt A4XLZ4, EC 1.17.7.3
  (2E)-4-hydroxy-3-methylbut-2-enyl diphosphate + oxidized [flavodoxin] + H2O + 2 H(+) = 2-C-methyl-D-erythritol 2,4-cyclic diphosphate + reduced [flavodoxin] [RHEA:43604]
  Cofactors: [4Fe-4S] cluster
  Function: Converts 2C-methyl-D-erythritol 2,4-cyclodiphosphate (ME-2,4cPP) into 1-hydroxy-2-methyl-2-(E)-butenyl 4-diphosphate.
  Evidence for the pathway: by sequence model
